Relations of Homo sapiens OR2M3 in Comparative Toxicogenomics Database, through Pathway Commons
Pathway Commons computed the links between genes from records about chemicals. Many just mean that two genes share a chemical or a treatment in the cited papers.

OR2M3 has its state changed by CXCL8 [PMID 25435355, 28238931]; HSPA1A [PMID 25435355, 31730894].
OR2M3 is affected by aflatoxin B1 [PMID 27153756]; benzo[a]pyrene [PMID 25435355, 27901495]; butanal [PMID 26079696]; cadmium atom [PMID 35301059]; valproic acid [PMID 29154799].